pyruvate to cytochrome bo oxidase electron transfer

Organism: Escherichia coli K-12 MG1655
Source: EcoCyc 27.1

Reactions in order:
1. pyruvate [in] + H2O [in] + an ubiquinone => CO2 [in] + an ubiquinol + acetate [in] (EC 1.2.5.1; RXN-11496; location: inner membrane (sensu Gram-negative Bacteria))
   enzyme: pyruvate oxidase, encoded by poxB (b0871); cofactors: FAD, thiamine diphosphate, Mg2+; activated by a long-chain fatty acid (allosteric), a phospholipid (allosteric), palmitate (allosteric), diacetyl (allosteric); inhibited by methylmethanethiosulfonate (irreversible), diphosphate (competitive), phosphonoacetaldehyde (competitive), N-ethylmaleimide (irreversible), phenylglyoxal (irreversible), methyl-acetylphosphonate (competitive); Km 2-oxobutanoate 8000 µM, pyruvate 20000 µM; kcat pyruvate 200 /s; evidence: experimental, PMID 4573435, 372032, 6990987, 6994817, 7000189, 19431517, 6385860, 3310893, 11170450, 6286595, 16593486, 11104678, 18988747. Note: An extensive series of detailed biochemical studies was performed with pyruvate oxidase purified from an E. coli W strain [PMID 5336022, 4323230, 4926543, 1100621, 791368, 321031, 329866, 330521, 334770, 334771, 369607, 6985891, 6988424, 7046791, 7042705, 6751398, 6286628, 6751388, 6752142, 6752143, 6339508, 6367818, 3928620, 3897227, 3905808, 2037573, 1868088, 8424670]; some work was done in E. coli B [PMID 365232].  The enzyme has a thiamin pyrophosphate cofactor [PMID 329866, 6988424, 7046791] and a flavin adenine dinucleotide (FAD) cofactor [PMID 6751388, 6752143]. The FAD and the TPP binding site are within about 20 Å of each other [PMID 6751388]. The enzyme is activated by neutral lipid [PMID 1100621], specifically by palmitate [PMID 6385860]. Lipid binding of the enzyme has been characterized [PMID 330521, 334770, 334771, 369607, 3545288] and is important for enzyme function in vivo [PMID 3527254]; lipid binding appears to effect changes at the flavin binding site that increase the rate of flavin-mediated electron transfer [PMID 3928620, 3905808, 2037573]. Activation depends on the chain length of the fatty acid, with lengths of C12 to C20 generally supporting the greatest activation [PMID 6385860]. Lipidation increases the binding of the pyruvate substrate [PMID 6990987], and the presence of substrate and thiamine diphosphate cofactor (reduced form of the flavoprotein) increase the affinity for phospholipid [PMID 6994817]. Pyruvate oxidase uses ubiquinone [PMID 3897227, 6367818, 1100621] as the electron acceptor, but cannot use menaquinone [PMID 1100621, 6367818]. The enzyme can be activated by protease treatment [PMID 321031, 334771, 6339508, 3902830, 1868088]. The enzyme activity has been characterized in detail [PMID 372032, 6367818, 3905808, 2037573, 11170450].  In vitro systems have been developed [PMID 6367818, 7695848, 7785840]. An inhibitory monoclonal antibody has been generated [PMID 3524564].
2. 2 ubiquinol + 8 H+ [in] + oxygen [in] => 2 ubiquinone + 8 H+ [out] + 2 H2O [in] (EC 7.1.1.3; RXN-21817; location: inner membrane (sensu Gram-negative Bacteria))
   enzyme: ubiquinol oxidase (H+-transporting), encoded by cyoC (b0430) + cyoB (b0431) + cyoA (b0432) + cyoD (b0429); cofactors: heme b, heme o, Cu2+; activated by a phospholipid, a cardiolipin; inhibited by N,N-dimethylacetamide (noncompetitive), hydrogen sulfide, 2-n-heptyl-4-hydroxyquinoline-N-oxide, azide, aurachin C, Cd2+, Co2+, N,N-Dimethylformamide (noncompetitive), piericidin A, potassium cyanide, nitric oxide, hydroxylamine, carbon monoxide (competitive), Zn2+, formamide (noncompetitive); evidence: experimental, PMID 6365921, 2162836, 2544445, 6308657

Genes (5): poxB, cyoC, cyoB, cyoA, cyoD

Identifier: PWY-7544
Synonyms: pyruvic acid to cytochrome bo oxidase electron transfer
Pathway class: Aerobic Respiration; Electron Transfer
Evidence: experimental
References: PMID 3897227

Summary:
This pathway is one of three by which pyruvate, largely derived from glycolysis, is cleaved. Under conditions of aerobic growth, most pyruvate is cleaved by the pyruvate dehydrogenase complex [see Pathway: pyruvate decarboxylation to acetyl CoA I] to CO2 and acetyl-CoA. Anaerobically it is cleaved via pyruvate formate lyase (see Pathway: mixed acid fermentation). The physiological role of this third (PoxB) route, which yields acetate and CO2, is mysterious because it yields acetate rather than acetyl-CoA and is, therefore, energetically wasteful. However, the pathway does play some useful metabolic role because mutant strains lacking PoxB activity grow more slowly and yield a lesser crop of cells [PMID 11390679]. PoxB expression, under the control of RpoS, is increased as cultures enter stationary phase. Greater quantities of acetate accumulate and the ace (acetate conversion to acetyl-CoA) pathway is induced. Perhaps this pathway functions as a "safety valve" to maintain acetyl-CoA at optimum intracellular levels.

A respiratory chain consisting of pyruvate oxidase, ubiquinone-8 and cytochrome bo complex can be reconstituted in artificial phospholipid vesicles and generates transmembrane potential [PMID 3897227]. The H+/e- ratio for pyruvate oxidase is not known; cytochrome bo terminal oxidase tranlocates 2 H+/e- by means of proton pumping and an oriented redox loop (see review by [PMID 9230919].
